MNXR99736: Fucosyltransferase 3 (galactoside 3(4)-L-fucosyltransferase, Lewis blood group included) 1

Reaction: GDP + Fuc-3'-isoLM1 = GDP-L-fucose + (Gal)3 (Glc)1 (GlcNAc)1 (Cer)1
Not balanced or not checked.
Compounds:
- GDP (MNXM1103285; chebi:58189), C10H12N5O11P2, charge -3, SMILES NC1=NC2=C(N=CN2[C@@H]2O[C@H](COP(=O)([O-])OP(=O)([O-])[O-])[C@@H](O)[C@H]2O)C(=O)N1
- Fuc-3'-isoLM1 (MNXM13395; keggG:G00048)
- GDP-L-fucose (MNXM1364175; chebi:17009), C16H25N5O15P2, charge 0, SMILES C[C@@H]1OC(OP(=O)(O)OP(=O)(O)OC[C@H]2O[C@@H](N3C=NC4=C3N=C(N)NC4=O)[C@H](O)[C@@H]2O)[C@@H](O)[C@H](O)[C@@H]1O
- (Gal)3 (Glc)1 (GlcNAc)1 (Cer)1 (MNXM727516; biggM:acngalacglcgalgluside_cho)

The same reaction in each source database:
- BiGG FUT32g_cho (Fucosyltransferase 3 (galactoside 3(4)-L-fucosyltransferase, Lewis blood group included) 1): GDP C10H12N5O11P2 + H+ + IV3-a-Neu5Ac,III4-a-Fuc-Lc4Cer = GDP-L-fucose + (Gal)3 (Glc)1 (GlcNAc)1 (Cer)1
